WNT1 (wingless-type MMTV integration site family, member 1)
Signalling relations curated in SPIKE. Organism: Homo sapiens.

- Member of: WNT (family)
- Upstream: MIR34A inhibits (-) WNT1. Luciferase activity assay [Hashimi 2009, PMID 19398721]
- Upstream: MIRLET7E inhibits (-) WNT1. Luciferase activity assay [Hashimi 2009, PMID 19398721]
- Upstream: NOTCH1 activates (+) WNT1 [Jayasena 2008, PMID 18495817]
- Upstream: SFRP2 inhibits (-) WNT1 by physical interaction [Lee 2000, PMID 10654605]
- Upstream: SFRP1 inhibits (-) WNT1 by physical interaction [Bafico 1999, PMID 10347172]
- Upstream: SIX3 inhibits (-) WNT1. Six3  is a direct histone deacetylase inhibitor-dependent repressor of Wnt1 transcription [Kumar 2010, PMID 20682799]
- Upstream: MTA1 activates (+) WNT1 by transcription regulation [Kumar 2010, PMID 20682799]
- Downstream: WNT1 activates (+) MITF by transcription regulation. In the optic vesicle [Fujimura 2009, PMID 19596317]
- Downstream: WNT1 inhibits (-) FOXI2 [Jayasena 2008, PMID 18495817]
- Downstream: WNT1 activates (+) JAG1 [Jayasena 2008, PMID 18495817]
- Downstream: WNT1 activates (+) DLX5 [Jayasena 2008, PMID 18495817]
- Downstream: WNT1 activates (+) NOTCH1 [Jayasena 2008, PMID 18495817]
- Downstream: WNT1 activates (+) GBX2 [Jayasena 2008, PMID 18495817]
- Downstream: WNT1 activates (+) PAX2 [Jayasena 2008, PMID 18495817]
- Downstream: WNT1 activates (+) PAX8 [Jayasena 2008, PMID 18495817]
- Downstream: WNT1 activates (+) HES1 [Jayasena 2008, PMID 18495817]
- Downstream: WNT1 activates (+) SOX9 [Jayasena 2008, PMID 18495817]
- Interacts with: LRP6 [PMID 10557084]; RYK (IP) [PMID 15454084]; LRP5 [PMID 11336703]